# Cysteine desulfuration protein sufE (sufE, b1679, UniProt P76194)

Organism: Escherichia coli K-12 MG1655
Location: Cytoplasm
Specific function: Participates in cysteine desulfuration mediated by sufS. Cysteine desulfuration mobilizes sulfur from L-cysteine to yield L-alanine and constitutes an essential step in sulfur metabolism for biosynthesis of a variety of sulfur-containing biomolecules. Functions as a sulfur acceptor for sufS, by mediating the direct transfer of the sulfur atom from the S-sulfanylcysteine of sufS, an intermediate product of cysteine desulfuration process. Together with the sufBCD complex, it thereby enhances up to 50- fold, the cysteine desulfurase activity of sufS. Component of the suf operon, which is activated and required under specific conditions such as oxidative stress and iron limitation. Does not affect the selenocysteine lyase activity of sufS

## Reactions
L-Cysteine + SufSE sulfur acceptor complex => L-Alanine + SufSE with bound sulfur
[2Fe-1S] desulfurated iron-sulfur cluster + Adenosine triphosphate + Water + SufBCD scaffold complex + SufSE with bound sulfur => ADP + 5 Hydrogen ion + Phosphate + SufBCD with bound [2Fe-2S] cluster + SufSE sulfur acceptor complex
Adenosine triphosphate + FADH2 + 2 Iron + Water + SufBCD scaffold complex + 2 SufSE with bound sulfur => ADP + FAD + 7 Hydrogen ion + Phosphate + SufBCD with bound [2Fe-2S] cluster + 2 SufSE sulfur acceptor complex
Adenosine triphosphate + FADH2 + 2 Iron + Water + SufBCD with bound [2Fe-2S] cluster + 2 SufSE with bound sulfur => ADP + FAD + 7 Hydrogen ion + Phosphate + SufBCD with two bound [2Fe-2S] clusters + 2 SufSE sulfur acceptor complex

## Metabolites
Adenosine triphosphate; ADP; FAD; FADH2; Hydrogen ion; Iron; L-Alanine; L-Cysteine; Phosphate; Water

## References
PMID 9278503, PMID 15522304, PMID 16738553, PMID 12876288, PMID 14644425, PMID 12941942, PMID 10322040